2 reactions in ModelSEED biochemistry, ordered through shared intermediates.

1. maltose:phosphate 1-beta-D-glucosyltransferase (rxn20166): Phosphate + Maltose <=> beta-D-Glucose + beta-D-Glucose 1-phosphate. EC 2.4.1.8; dG'0 0.9 +/- 0.1 kcal/mol (openTECR)
2. beta-D-Glucose 1-phosphate 1,6-phosphomutase (rxn01967): beta-D-Glucose 1-phosphate <=> beta-D-Glucose 6-phosphate. EC 5.4.2.6; dG'0 -1.7 +/- 0.6 kcal/mol (openTECR)

Name of this MetaCyc pathway: maltose degradation
Classes: Sugar Degradation; Carbohydrate Degradation; Degradation/Utilization/Assimilation